Pathway: glycine biosynthesis
Organism: Vibrio vulnificus (strain CMCP6)

Class: Amino-acid biosynthesis

Sub-pathway: glycine from L-serine
Step 1 of 1: Serine hydroxymethyltransferase 1, gene glyA1 (VV1_0286), UniProt Q8DFC9, EC 2.1.2.1
  (6R)-5,10-methylene-5,6,7,8-tetrahydrofolate + glycine + H2O = (6S)-5,6,7,8-tetrahydrofolate + L-serine [RHEA:15481]
  Cofactors: pyridoxal 5'-phosphate
  Location: Cytoplasm
  Evidence for the pathway: by sequence model
Step 1 of 1: Serine hydroxymethyltransferase 2, gene glyA2 (VV2_0188), UniProt Q8D7G5, EC 2.1.2.1
  (6R)-5,10-methylene-5,6,7,8-tetrahydrofolate + glycine + H2O = (6S)-5,6,7,8-tetrahydrofolate + L-serine [RHEA:15481]
  Cofactors: pyridoxal 5'-phosphate
  Location: Cytoplasm
  Evidence for the pathway: by sequence model
